MNXR112972: methanol:N,N-dimethyl-4-nitrosoaniline oxidoreductase

Reaction: formaldehyde (MNXM1364673) + 4-(hydroxylamino)-N,N-dimethylaniline (MNXM2616) = N,N-dimethyl-4-nitrosoaniline (MNXM2697) + methanol (MNXM729799)
Mass and charge balanced.
Compounds:
- formaldehyde (MNXM1364673; chebi:16842), CH2O, charge 0, SMILES [H]C([H])=O
- 4-(hydroxylamino)-N,N-dimethylaniline (MNXM2616; chebi:59991), C8H12N2O, charge 0, SMILES CN(C)C1=CC=C(NO)C=C1
- N,N-dimethyl-4-nitrosoaniline (MNXM2697; chebi:59990), C8H10N2O, charge 0, SMILES CN(C)C1=CC=C(N=O)C=C1
- methanol (MNXM729799; chebi:17790), CH4O, charge 0, SMILES [H]OC([H])([H])[H]
EC numbers: 1.1.99.37 (methanol dehydrogenase (nicotinoprotein))

The same reaction in each source database:
- KEGG R09553 (methanol:N,N-dimethyl-4-nitrosoaniline oxidoreductase): Methanol + N,N-Dimethyl-4-nitrosoaniline <=> Formaldehyde + 4-(Hydroxylamino)-N,N-dimethylaniline
- Rhea 27542: N,N-dimethyl-4-nitrosoaniline + methanol = 4-(hydroxylamino)-N,N-dimethylaniline + formaldehyde
- ModelSEED rxn16397 (methanol:N,N-dimethyl-4-nitrosoaniline oxidoreductase; NDMA-dependent methanol dehydrogenase; R09553; nicotinoprotein methanol dehydrogenase): H+ + Methanol + N,N-Dimethyl-4-nitrosoaniline = Formaldehyde + 4-(Hydroxylamino)-N,N-dimethylaniline
